CBSS-89187.3.peg.2957

Functional roles, each with the reactions it catalyses.

Methionyl-tRNA formyltransferase (EC 2.1.2.9)
  rxn13782: (nothing) <=> Protein biosynthesis

Class: Clustering-based subsystems > tRNA sulfuration